Schematic to illustrate model of Wnt pathway
Modulation of Wnt signaling is essential for the differentiation of ciliated epithelial cells in human airways. Andreas Schmid, et al. FEBS Lett. 2017 Nov;591(21):3493-3506. PMC5683904, Figure 7

Schematic to illustrate model of Wnt pathway. Figure illustrates the suggested mechanism of Wnt signaling discussed in the text. (A) Phase of proliferation of airway epithelial cells with canonical signaling by Wnt7A binding Fz receptors, leading to inactivation of GSK3β and increase of β‐catenin content. Increased Dkk1 inhibits Wnt7a signaling, freeing GSK3β that binds β‐catenin. Wnt4 instead enhances FOXJ1 expression and ciliary differentiation. The mechanism of this effect is unclear as indicated with a dotted line and question mark in the figure. (B) FH535 inhibits β‐catenin interaction with TCF/LEF, blocking proliferation. (C). SB216367 blocks GSK3β, leading to unopposed β‐catenin signaling that causes increased proliferation and squamous metaplasia.

Text mining of the figure suggests these Homo sapiens genes: DKK1, LRP6, LRP5, GSK3B, CCND1, FOXJ1, CTNNB1
